ARV1, Arv1p (Saccharomyces cerevisiae S288c)

Lipid-related gene in the LIPID MAPS Proteome Database (LMP006990). Gene ID 850943. UniProt Q06541.

Synonyms: -
Alternate names: Arv1p
Function: Mediator of sterol homeostasis involved in sterol uptake, trafficking and distribution into membranes. Regulates also the sphingolipid metabolism. Required for growth during anaerobiosis and sterol uptake. {ECO:0000269 PubMed:11063737, ECO:0000269 PubMed:12145310}.
Similarity: Belongs to the ARV1 family. {ECO:0000305}.
Subcellular Location: Endoplasmic reticulum membrane {ECO:0000269 PubMed:12145310}; Multi-pass membrane protein {ECO:0000269 PubMed:12145310}. Golgi apparatus membrane {ECO:0000269 PubMed:12145310}; Multi-pass membrane protein {ECO:0000269 PubMed:12145310}.
GO process: ER to Golgi ceramide transport (IMP); GPI anchor biosynthetic process (IMP); endocytosis (IMP); intracellular sterol transport (IMP); regulation of plasma membrane sterol distribution (IMP); sphingolipid biosynthetic process (IMP); sterol import (IMP)
GO component: Golgi apparatus (IDA); cortical endoplasmic reticulum (IDA); endoplasmic reticulum (IDA); integral component of membrane (IEA)
Domains: Arv1 protein